taxadiene biosynthesis (engineered)

19 reactions in ModelSEED biochemistry, ordered through shared intermediates.

1. CTP: 2-C-Methyl-D-erythritol 4-phosphate cytidylyltransferase (rxn03907): CTP + H+ + 2-C-methyl-D-erythritol4-phosphate <=> PPi + 4--cytidine5-diphospho-2-C-methyl-D-erythritol. EC 2.7.7.60; dG'0 -3.0 +/- 0.5 kcal/mol (eQuilibrator)
2. ATP:4-(Cytidine 5'-diphospho)-2-C-methyl-D-erythritol 2-phosphotransferase (rxn03908): ATP + 4--cytidine5-diphospho-2-C-methyl-D-erythritol <=> ADP + H+ + 2-phospho-4--cytidine5-diphospho-2-C-methyl-D-erythritol. EC 2.7.1.148
3. 1-Deoxy-D-xylulose-5-phosphate pyruvate-lyase (carboxylating) (rxn03909): Pyruvate + H+ + Glyceraldehyde3-phosphate <=> CO2 + 1-deoxy-D-xylulose5-phosphate. EC 2.2.1.7; dG'0 -8.1 +/- 1.3 kcal/mol (Group contribution)
4. 1-Deoxy-D-xylulose-5-phosphate isomeroreductase (rxn03958): NADP + 2-C-methyl-D-erythritol4-phosphate <=> NADPH + H+ + 1-deoxy-D-xylulose5-phosphate. EC 1.1.1.267; dG'0 7.2 +/- 0.4 kcal/mol (eQuilibrator)
5. Isopentenyl-diphosphate delta3-delta2-isomerase (rxn00830): Isopentenyldiphosphate <=> DMAPP. EC 5.3.3.2; dG'0 -1.2 +/- 0.0 kcal/mol (openTECR)
6. GPPSYN-RXN (rxn01213): Isopentenyldiphosphate + DMAPP => PPi + Geranyldiphosphate. EC 2.5.1.1
7. Geranyl-diphosphate:isopentenyl-diphosphate geranyltrans-transferase (rxn01466): Isopentenyldiphosphate + Geranyldiphosphate => PPi + Farnesyldiphosphate. EC 2.5.1.10
8. trans,trans-Farnesyl-diphosphate:isopentenyl-diphosphate farnesyltranstransferase (rxn01486): Isopentenyldiphosphate + Farnesyldiphosphate => PPi + Geranylgeranyl diphosphate. EC 2.5.1.29
9. Geranylgeranyl-diphosphate diphosphate-lyase (cyclizing, taxadiene forming) (rxn04179): Geranylgeranyl diphosphate => PPi + Taxa-4,11-diene. EC 4.2.3.17
10. 2-Phospho-4-(cytidine 5'-diphospho)-2-C-methyl-D-erythritol CMP-lyase (cyclizing) (rxn03910): CMP + 2-C-methyl-D-erythritol2-4-cyclodiphosphate => 2-phospho-4--cytidine5-diphospho-2-C-methyl-D-erythritol. EC 4.6.1.12
11. isopentenyl-diphosphate:NAD(P)+ oxidoreductase (rxn04113): NADPH + H+ + 1-Hydroxy-2-methyl-2-butenyl 4-diphosphate => H2O + NADP + Isopentenyldiphosphate. EC 1.17.1.2
12. (E)-4-hydroxy-3-methylbut-2-en-1-yl diphosphate reductase (rxn19954): H2O + Isopentenyldiphosphate + NAD-P-OR-NOP <=> H+ + 1-Hydroxy-2-methyl-2-butenyl 4-diphosphate + NADH-P-OR-NOP. EC 1.17.1.2
13. dimethyallyl diphosphate:NADP+ oxidoreductase (rxn04996): NADPH + H+ + 1-Hydroxy-2-methyl-2-butenyl 4-diphosphate => H2O + NADP + DMAPP. EC 1.17.1.2
14. (E)-4-hydroxy-3-methylbut-2-en-1-yl diphosphate reductase (rxn26478): H2O + DMAPP + NAD-P-OR-NOP <=> H+ + 1-Hydroxy-2-methyl-2-butenyl 4-diphosphate + NADH-P-OR-NOP. EC 1.17.1.2
15. R08210 (rxn08352): NADH + H+ + 1-Hydroxy-2-methyl-2-butenyl 4-diphosphate => H2O + NAD + DMAPP. EC 1.17.1.2
16. unnamed reaction (rxn46587): H2O + DMAPP + 2 Oxidized-ferredoxins <=> 2 H+ + 1-Hydroxy-2-methyl-2-butenyl 4-diphosphate + 2 Reduced-ferredoxins
17. isopentenyl-diphosphate:NAD+ oxidoreductase (rxn08756): NADH + H+ + 1-Hydroxy-2-methyl-2-butenyl 4-diphosphate => H2O + NAD + Isopentenyldiphosphate. EC 1.17.1.2
18. unnamed reaction (rxn41546): H2O + Isopentenyldiphosphate + 2 Oxidized-ferredoxins <=> 2 H+ + 1-Hydroxy-2-methyl-2-butenyl 4-diphosphate + 2 Reduced-ferredoxins. EC 1.17.7.4
19. unnamed reaction (rxn43581): H2O + 1-Hydroxy-2-methyl-2-butenyl 4-diphosphate + Oxidized-flavodoxins <=> H+ + 2-C-methyl-D-erythritol2-4-cyclodiphosphate + Reduced-flavodoxins. EC 1.17.7.3

Classes: Diterpenoid Biosynthesis; Terpenoid Biosynthesis; Secondary Metabolite Biosynthesis

Contains: geranyl diphosphate biosynthesis; geranylgeranyl diphosphate biosynthesis; methylerythritol phosphate pathway I; superpathway of geranylgeranyl diphosphate biosynthesis II (via MEP); trans, trans-farnesyl diphosphate biosynthesis